Ortholog: pyridoxal 5'-phosphate synthase pdxT subunit
KEGG ortholog K08681
Symbol: pdxT, pdx2
EC: 4.3.3.6

## Reactions catalysed
- D-Glyceraldehyde 3-phosphate + D-Ribulose 5-phosphate + L-Glutamine <=> Pyridoxal phosphate + L-Glutamate + Orthophosphate + 3 H2O (R07456)
- D-Ribose 5-phosphate + D-Glyceraldehyde 3-phosphate + L-Glutamine <=> Pyridoxal phosphate + L-Glutamate + 3 H2O + Orthophosphate (R10089)

## Pathways
- Vitamin B6 metabolism (map00750)
- Metabolic pathways (map01100)
- Biosynthesis of cofactors (map01240)

## Modules
- Pyridoxal phosphate biosynthesis, R5P + glyceraldehyde-3P + glutamine => pyridoxal-P (M00916)

## Functional classification
- Enzymes > 4. Lyases > 4.3  Carbon-nitrogen lyases > 4.3.3  Amine-lyases > 4.3.3.6  pyridoxal 5'-phosphate synthase (glutamine hydrolysing)

## Genes in model organisms
- Saccharomyces cerevisiae (budding yeast): SNO3, SNO1, SNO2
- Arabidopsis thaliana (thale cress): PDX2
- Bacillus subtilis subsp. subtilis 168: yaaE
- Schizosaccharomyces pombe (fission yeast): sno1
- Oryza sativa japonica (Japanese rice): 4328188
- Mycobacterium tuberculosis H37Rv: snoP

## Cross-references
- COG: COG0311
- GO: 0036381

## References
- Wrenger C et al. Analysis of the vitamin B6 biosynthesis pathway in the human malaria parasite Plasmodium falciparum. J Biol Chem 280:5242-8 (2005) doi:10.1074/jbc.M412475200
- Raschle T et al. On the two components of pyridoxal 5'-phosphate synthase from Bacillus subtilis. J Biol Chem 280:32291-300 (2005) doi:10.1074/jbc.M501356200
